Organism: Homo sapiens

Regulation collected from pathway and interaction resources:
- C3 (Complement C3) activates [this gene product] [CellChatDB, CellPhoneDB, CellTalkDB, EMBRACE, Fantom5, Guide2Pharma, HINT, HPMR, HPRD, ICELLNET, KEGG, Ramilowski2015, SIGNOR, SPIKE, STRING, Wang, connectomeDB2020, iTALK, scConnect; PMID 11342658, 20527893, 9476119, 37169960, 37852260, 8702752, 21, 8765043]
- C4A (Complement C4-A) acts on [this gene product] [CellChatDB, CellTalkDB, Cellinker, Fantom5, HPRD, Ramilowski2015, connectomeDB2020, iTALK; PMID 9725198, 16234578]
- C4B+2 (Complement C4-B) acts on [this gene product] [Ramilowski2015; PMID 9725198]
- GRK2 (G protein-coupled receptor kinase 2) inhibits [this gene product] [SIGNOR; PMID 21799898]
- GRK3 (G protein-coupled receptor kinase 3) inhibits [this gene product] [SIGNOR; PMID 21799898]
- Signalling regulators without a cited paper, each activates [this gene product]: A1CF, ASIP, ASPA, ATG5, ROPN1L, VGF [KEGG]; IRF6 [Wang]
- ETS1 (Protein C-ets-1) induces transcription of [this gene product] [ExTRI, NTNU.Curated; PMID 16253992]
- FOXP3 (Forkhead box protein P3) regulates transcription of [this gene product] [HTRIdb; PMID 20554955]
- TAL1 (T-cell acute lymphocytic leukemia protein 1) induces transcription of [this gene product] [ARACNe-GTEx, DoRothEA-A, HTRI, HTRIdb, PAZAR, DoRothEA confidence A; PMID 20028976]

Intercellular roles and location: cell surface, extracellular, intracellular, plasma membrane, plasma membrane transmembrane, receptor, transmembrane
SIGNOR pathways: Complement Signaling

Target: C3AR1
Identifier: Q16581
Protein name: C3a anaphylatoxin chemotactic receptor